SynGO synapse annotation of Uba52
Organism: Mus musculus
Type: Gene Ontology causal activity model
Rationale: 14/5/2018 Pim rule: NAS_CPLX_2 rationale: Polyribosomes are present in dendritic spines (PMID:12165474, electron microscopy). The ribosome is the central holoenzyme in the process of "translation (GO:0006412)". RL40 is a generally accepted constituent of the ribosome that together with other ribosomal subunits contributes to the intrinsic activity of the ribosomal complex.. No functions of RL40 are known independent from the ribosomal complex. Inference to term "translation (GO:0006412)" occurs_in "postsynapse (GO:0098794:)" is trivial. C_ref CC: PMID:12165474 (dendritic spine head) P_inf CC: SynGO ID #608 P_inf CC additional: - Biesemann et al.(2014), PMID:24413018, TableS1, prep:synapse - Takamori et al.(2006), PMID:17110340, TableS1, prep:sv - Distler et al.(2014), PMID:25211037, Table S1, prep:synapse - Fernandez et al.(2009), PMID:19455133, TableS1, prep:psd Complex membership: RL40 protein is a fixed member of the 60S ribosomal subunit complex. - Shown in crystal structure (PMID:28138070, see Fig.1, name: el40) - GO annotations to "structural constituent of ribosome (GO:0003735)" (ISO and IEA). Experimental description: Briefly adult mouse brains (2-16 months, 20 animals, 10 g wet weight) were homogenized ... p. 915
Gene products: Uba52

Annotated activities:
1. activity of Uba52 [author statement without traceable support: PMID 16452087]
   part of: translation at postsynapse [PMID 16452087]